triflumizol
Chrysemys picta, Comparative Toxicogenomics Database, MeSH C053549

Interactions in context:
- triflumizol inhibits the reaction [[6-fluorotestosterone co-treated with Norgestrel] binds to and results in increased activity of AR protein] (PMID 33049310)
- triflumizol binds to and results in decreased activity of ESR1 protein (PMID 33049310)
